balofloxacin
Homo sapiens, Comparative Toxicogenomics Database, MeSH C077155

Balofloxacin binds to protein:
- KCNH2 (PMID 34058295)
